Organism: Escherichia coli K-12 MG1655
Source: RegulonDB 14.5
Location: 781068-781222, forward strand
Promoter sequences: the transcription start is the capital letter

Genes in order:
1. valZ (b0746): tRNA-Val(UAC)
2. lysY (b0747): tRNA-Lys(UUU)

Transcription units:
- valZ, lysY. Weak evidence.

Operon: valZ-lysY
